Oxalate degradation in Escherichia coli O127:H6 (strain E2348/69 / EPEC)

Class: Metabolic intermediate degradation

Sub-pathway: CO(2) and formate from oxalate
Step 1 of 2: Formyl-CoA:oxalate CoA-transferase, gene frc (E2348C_2567), UniProt B7UG84, EC 2.8.3.16
  formyl-CoA + oxalate = oxalyl-CoA + formate [RHEA:16545]
  Evidence for the pathway: by sequence model
